Notch signaling pathway
Drosophila melanogaster pathway, WikiPathways WP208
Classified as: Notch signaling pathway

The Notch signaling pathway is an evolutionarily conserved, intercellular signaling mechanism essential for proper embryonic development in all metazoan organisms in the Animal kingdom. The Notch proteins (Notch1-Notch4 in vertebrates) are single-pass receptors that are activated by the Delta (or Delta-like) and Jagged/Serrate families of membrane-bound ligands. They are transported to the plasma membrane as cleaved, but otherwise intact polypeptides. Interaction with ligand leads to two additional proteolytic cleavages that liberate the Notch intracellular domain (NICD) from the plasma membrane. The NICD translocates to the nucleus, where it forms a complex with the DNA binding protein CSL, displacing a histone deacetylase (HDAc)-co-repressor (CoR) complex from CSL. Components of an activation complex, such as MAML1 and histone acetyltransferases (HATs), are recruited to the NICD-CSL complex, leading to the transcriptional activation of Notch target genes.

Source: KEGG.

Interactions (the order is not curated; it follows the arrows of the diagram):
1. hairless [nucleus] stimulates Notch [nucleus] (dashed line)
2. Serrate stimulates Notch (inhibited by Fringe (fng))
3. Notch + presenilin is converted to intracellular [nucleus] (inhibited by Numb, Dsh; catalysed by Deltex (dx))
4. intracellular [nucleus] -> Vg [nucleus] (transcription/translation) (catalysed by Su(H) [nucleus])
5. intracellular [nucleus] -> (Groucho, E(spl)-C) (transcription/translation) (catalysed by Su(H) [nucleus])
6. (Groucho, E(spl)-C) -> (Sc, Ac) (transcription/translation)
7. (Sc, Ac) inhibits Delta [nucleus]
8. Delta [nucleus] stimulates Delta (dashed line)
9. Delta stimulates Notch

Genes and proteins (15): numb, dsh, Delta, fng, Su(H), gro, E(spl)-C, sc, Notch, H, dx, Ser, ac, vg, presenilin

Diagram labels: domain; Nucleus
References:
- Weinmaster G (1997) The ins and outs of notch signaling. Mol Cell Neurosci. PMID 9245493